MSRB1: pathway-derived functional interactions
Reactome functional interaction network. Organism: Homo sapiens.

- MSRB1 acts on [catalysis] TXN.